ar-turmerone
Mus musculus, Comparative Toxicogenomics Database, MeSH C078098

Effects on cell and tissue processes:
- [aristolochic acid I affects hydrocarbon metabolic process] which results in decreased abundance of ar-turmerone, in Serum (PMID 39098565)
